One subsystem of Flahaut2013 - Genome-scale metabolic model of L.lactis (MG1363) (BioModels MODEL1310300000), a genome-scale metabolic model of Lactococcus lactis: 4 reactions and 4 genes.

1. cystathionine b lyase, EC 4.4.1.8
   L_Cystathionine + H2O => L_Homocysteine + Ammonium + Pyruvate  (cytoplasm)
   Genes: llmg_1776

2. serine O acetyltransferase, EC 2.3.1.30
   Acetyl_CoA + L_Serine <=> O Acetyl L serine + Coenzyme_A  (cytoplasm)
   Genes: llmg_2042

3. cysteine synthase, EC 2.5.1.47, 2.5.1.65
   O Acetyl L serine + Hydrogen_sulfide => Acetate + L_Cysteine + H  (cytoplasm)
   Genes: llmg_0508 or llmg_1775

4. Tryptophanase L cysteine, EC 4.4.1.1, 4.4.1.28, 4.4.1.8
   L_Cysteine + H2O => Hydrogen_sulfide + Ammonium + Pyruvate  (cytoplasm)
   Genes: llmg_1776

Subsystem: Cysteine Metabolism